RHEA:74307: 12alpha-hydroxy-3-oxo-5beta-cholan-24-oate + NAD(+) = 12alpha-hydroxy-3-oxochola-4-en-24-oate + NADH + H(+)

Left side:
- 12alpha-hydroxy-3-oxo-5beta-cholan-24-oate [12α-hydroxy-3-oxo-5β-cholan-24-oate]: CHEBI:87734; formula C24H37O4, charge -1; SMILES C[C@H](CCC(=O)[O-])[C@H]1CC[C@H]2[C@@H]3CC[C@@H]4CC(=O)CC[C@]4(C)[C@H]3C[C@H](O)[C@]12C
- NAD(+) [NAD(1−)]: CHEBI:57540; formula C21H26N7O14P2, charge -1; SMILES NC(=O)c1ccc[n+]([C@@H]2O[C@H](COP(=O)([O-])OP(=O)([O-])OC[C@H]3O[C@@H](n4cnc5c(N)ncnc54)[C@H](O)[C@@H]3O)[C@@H](O)[C@H]2O)c1
Right side:
- 12alpha-hydroxy-3-oxochola-4-en-24-oate [12α-hydroxy-3-oxochola-4-en-24-oate(1−)]: CHEBI:193152; formula C24H35O4, charge -1; SMILES C[C@H](CCC(=O)[O-])[C@H]1CC[C@H]2[C@@H]3CCC4=CC(=O)CC[C@]4(C)[C@H]3C[C@H](O)[C@]12C
- NADH [NADH(2−)]: CHEBI:57945; formula C21H27N7O14P2, charge -2; SMILES NC(=O)C1=CN([C@@H]2O[C@H](COP(=O)([O-])OP(=O)([O-])OC[C@H]3O[C@@H](n4cnc5c(N)ncnc54)[C@H](O)[C@@H]3O)[C@@H](O)[C@H]2O)C=CC1
- H(+) [hydron]: CHEBI:15378; formula H, charge 1; SMILES [H+]
Reaction SMILES (left to right): [H][C@]12CC[C@]3([H])[C@]([H])(C[C@H](O)[C@@]4(C)[C@@]3([H])CC[C@]4([H])[C@H](C)CCC(=O)[O-])[C@@]1(C)CCC(=O)C2.NC(=O)C1=CC=C[N+]([C@@H]2O[C@H](COP(=O)([O-])OP(=O)([O-])OC[C@H]3O[C@@H](N4C=NC5=C4N=CN=C5N)[C@H](O)[C@@H]3O)[C@@H](O)[C@H]2O)=C1>>[H][C@@]12CC/C3=C/C(=O)CC[C@]3(C)[C@@]1([H])C[C@H](O)[C@@]1(C)[C@@]2([H])CC[C@]1([H])[C@H](C)CCC(=O)[O-].NC(=O)C1=CN([C@@H]2O[C@H](COP(=O)([O-])OP(=O)([O-])OC[C@H]3O[C@@H](N4C=NC5=C4N=CN=C5N)[C@H](O)[C@@H]3O)[C@@H](O)[C@H]2O)C=CC1.[H+]
Status: approved, chemically balanced.

Literature: PMID:32555455
